Synj1 (MGI:MGI:1354961)
GO-CAM causal activity model. Organism: Mus musculus.

Annotated activities:
- Synj1 acts causally upstream of or within neurotransmitter transport [mutant phenotype: PMID 10535736]
- Synj1 acts causally upstream of or within synaptic vesicle transport [mutant phenotype: PMID 10535736]
- Synj1 acts causally upstream of or within learning [mutant phenotype: PMID 18591654]
- Synj1 acts causally upstream of or within phosphatidylinositol metabolic process [mutant phenotype: PMID 10535736]
- Synj1 acts causally upstream of or within synaptic vesicle uncoating [mutant phenotype: PMID 12481038]
- Synj1 acts causally upstream of or within synaptic vesicle priming [mutant phenotype: PMID 12481038]
- Synj1 acts causally upstream of or within phosphatidylinositol-mediated signaling [author statement supported by traceable reference: PMID 10773674]
- Synj1 acts causally upstream of or within synaptic vesicle endocytosis [mutant phenotype: PMID 18093523]
- Synj1 acts causally upstream of or within phosphatidylinositol dephosphorylation [mutant phenotype: PMID 18591654]
- Synj1 has phosphatidylinositol phosphate 5-phosphatase activity [mutant phenotype: PMID 18093523]
- Synj1 has phosphatidylinositol-4,5-bisphosphate 5-phosphatase activity [mutant phenotype: PMID 18591654]
- Synj1 has protein binding; input Amph [physical interaction: PMID 18093523]
- Synj1 has protein binding; input Sh3gl2 [physical interaction: PMID 18093523]
Other statements:
- Synj1 (part of clathrin coat) [author statement supported by traceable reference: PMID 10535736]
- Synj1 (part of membrane coat) [direct assay: PMID 11879655]